Organism: Synechococcus sp. (strain ATCC 27144 / PCC 6301 / SAUG 1402/1) (Anacystis nidulans)

Member: Guanylate kinase, gene gmk (syc0359_c), UniProt Q5N570, EC 2.7.4.8
  GMP + ATP = GDP + ADP [RHEA:20780]
  dZMP + ATP = dZDP + ADP [RHEA:67640]
  Location: Cytoplasm
  Function: Essential for recycling GMP and indirectly, cGMP.
  Function: (Microbial infection) Catalyzes the phosphorylation of dZMP to dZDP, when the bacterium is infected by a phage that produces the substrate for the synthesis of dZTP (2- amino-2'-deoxyadenosine 5'-triphosphate), which is then used by the phage as a DNA polymerase substrate.
  Evidence for the pathway: by similarity
Member: Nucleoside diphosphate kinase, gene ndk (syc1609_d), UniProt Q5N1M1, EC 2.7.4.6
  dZDP + ATP = dZTP + ADP [RHEA:67644]
  a 2'-deoxyribonucleoside 5'-diphosphate + ATP = a 2'-deoxyribonucleoside 5'-triphosphate + ADP [RHEA:44640]
  a ribonucleoside 5'-diphosphate + ATP = a ribonucleoside 5'-triphosphate + ADP [RHEA:18113]
  Cofactors: Mg(2+)
  Location: Cytoplasm
  Function: Major role in the synthesis of nucleoside triphosphates other than ATP. The ATP gamma phosphate is transferred to the NDP beta phosphate via a ping-pong mechanism, using a phosphorylated active-site intermediate.
  Function: (Microbial infection) Catalyzes the phosphorylation of dZDP to dZTP, when the bacterium is infected by a phage that produces the substrate for the synthesis of dZTP (2- amino-2'-deoxyadenosine 5'-triphosphate), which is then used by the phage as a DNA polymerase substrate.
  Evidence for the pathway: by similarity

Pathway: Purine metabolism in Synechococcus sp. (strain ATCC 27144 / PCC 6301 / SAUG 1402/1) (Anacystis nidulans).
